PLCH2 (Homo sapiens): relations recorded in Recon X
Pathway Commons derived these pairs by rule from the database's reactions. Any PMIDs belong to those reactions, and may not test the pair.

PLCH2 catalyses a step that follows the step catalysed by CDIPT [PMID 1644792, 2167438, 2425833, 7607669, 7612006, 7633416 and 17 more]; INPP5B [PMID 1644792, 1718960, 2167438, 7607669, 7612006, 7633416 and 21 more]; INPP5E [PMID 1644792, 2167438, 7607669, 7612006, 7633416, 7721860 and 20 more]; OCRL [PMID 1644792, 2167438, 7607669, 7612006, 7633416, 7721860 and 20 more]; PI4K2A [PMID 164238, 1644792, 2167438, 7607669, 7612006, 7633416 and 23 more]; PI4KB [PMID 164238, 1644792, 2167438, 7607669, 7612006, 7633416 and 23 more]; PIP4K2A [PMID 164238, 1333955, 1644792, 2167438, 2538472, 2550068 and 38 more]; PIP4K2B [PMID 164238, 1333955, 1644792, 2167438, 2550068, 2841328 and 37 more]; PIP4K2C [PMID 164238, 1333955, 1644792, 2167438, 2550068, 2841328 and 37 more]; PIP5K1A [PMID 164238, 1333955, 1644792, 2167438, 2170402, 2550068 and 47 more]; PIP5K1B [PMID 164238, 1333955, 1644792, 2167438, 2550068, 2841328 and 47 more]; PIP5K1C [PMID 164238, 1333955, 1644792, 2167438, 2550068, 2841328 and 47 more]; PLD2 [PMID 1644792, 2167438, 3135804, 7607669, 7612006, 7633416 and 17 more]; SYNJ1 [PMID 1644792, 2167438, 7607669, 7612006, 7633416, 7721860 and 21 more]; SYNJ2 [PMID 1644792, 2167438, 7607669, 7612006, 7633416, 7721860 and 21 more].
PLCH2 catalyses a step that precedes the step catalysed by CEPT1 [PMID 1644792, 2167438, 7607669, 7612006, 7633416, 7789993 and 17 more]; CHPT1 [PMID 1644792, 2167438, 7607669, 7612006, 7633416, 7789993 and 16 more]; DGAT1 [PMID 1644792, 2167438, 7607669, 7612006, 7633416, 7789993 and 17 more]; DGAT2 [PMID 1644792, 2167438, 7607669, 7612006, 7633416, 7789993 and 17 more]; DGKA [PMID 1333955, 1644792, 2167438, 2175712, 2550068, 2841328 and 32 more]; DGKB [PMID 1333955, 1644792, 2167438, 2175712, 2550068, 2841328 and 32 more]; DGKD [PMID 1333955, 1644792, 2167438, 2175712, 2550068, 2841328 and 32 more]; DGKG [PMID 1333955, 1644792, 2167438, 2175712, 2550068, 2841328 and 32 more]; DGKH [PMID 1333955, 1644792, 2167438, 2175712, 2550068, 2841328 and 32 more]; DGKI [PMID 1333955, 1644792, 2167438, 2175712, 2550068, 2841328 and 32 more]; DGKQ [PMID 1333955, 1644792, 2167438, 2175712, 2550068, 2841328 and 32 more]; DGKZ [PMID 1333955, 1644792, 2167438, 2175712, 2550068, 2841328 and 32 more]; IMPA1 [PMID 1377913, 1644792, 2167438, 2906139, 7607669, 7612006 and 19 more]; IMPA2 [PMID 1377913, 1644792, 2167438, 2906139, 7607669, 7612006 and 19 more]; INPP1 [PMID 1644792, 2167438, 2906139, 7607669, 7612006, 7633416 and 18 more]; INPP5A [PMID 1333955, 1644792, 1718960, 2167438, 2550068, 2841328 and 44 more]; INPP5B [PMID 1333955, 1644792, 1718960, 2167438, 2550068, 2841328 and 43 more]; INPP5D [PMID 1644792, 2167438, 2906139, 7607669, 7612006, 7633416 and 27 more]; INPP5E [PMID 1644792, 2167438, 2906139, 7607669, 7612006, 7633416 and 27 more]; INPPL1 [PMID 1644792, 2167438, 2906139, 7607669, 7612006, 7633416 and 27 more]; ITPKA [PMID 1333955, 1644792, 1654894, 2167438, 2550068, 2841328 and 33 more]; ITPKC [PMID 1333955, 1644792, 1654894, 2167438, 2550068, 2841328 and 32 more]; LPL [PMID 1644792, 1969408, 2167438, 7607669, 7612006, 7633416 and 17 more]; SELENOI [PMID 1644792, 2167438, 7607669, 7612006, 7633416, 7789993 and 17 more]; SYNJ1 [PMID 1333955, 1644792, 1718960, 2167438, 2550068, 2841328 and 44 more].
PLCH2 controls consumption of 1-phosphatidyl-1D-myo-inositol 4,5-bisphosphate [PMID 1644792, 2167438, 7607669, 7612006, 7633416, 7789993 and 16 more]; 1-phosphatidyl-1D-myo-inositol 4-phosphate(3-) [PMID 1644792, 2167438, 7607669, 7612006, 7633416, 7789993 and 16 more]; 1-phosphatidyl-1D-myo-inositol(1-) [PMID 1644792, 2167438, 7607669, 7612006, 7633416, 7789993 and 16 more].
PLCH2 controls production of 1D-myo-inositol 1,4,5-trisphosphate(6-) [PMID 1333955, 1644792, 2167438, 2550068, 2841328, 7607669 and 28 more]; 1D-myo-inositol 1,4-bisphosphate(4-) [PMID 1644792, 2167438, 7607669, 7612006, 7633416, 7789993 and 16 more]; 1D-myo-inositol 1-phosphate(2-) [PMID 1644792, 2167438, 7607669, 7612006, 7633416, 7789993 and 16 more]; diglyceride [PMID 1644792, 2167438, 7607669, 7612006, 7633416, 7789993 and 16 more].